MNXR184854: photosystem I

Reaction: hn [side 1] + Oxidized-ferredoxins [side 2] + a reduced plastocyanin [side 1] = Reduced-ferredoxins [side 2] + an oxidized plastocyanin [side 1]
Not balanced or not checked. Transport between compartments.
Compounds:
- hn (MNXM162292; keggC:C00205)
- Oxidized-ferredoxins (MNXM588581; seedM:cpd27757), Fe2S2*8, charge 6, SMILES [*][*][Fe+3]1([*][*])S[Fe+3]([*][*])([*][*])S1
- a reduced plastocyanin (MNXM9034; metacycM:Plastocyanin-Reduced), Cu*8, charge 1, SMILES [*][*][Cu+]([*][*])([*][*])[*][*]
- Reduced-ferredoxins (MNXM681091; seedM:cpd28082), Fe2S2*8, charge 5, SMILES [*][*][Fe+2]1([*][*])S[Fe+3]([*][*])([*][*])S1
- an oxidized plastocyanin (MNXM8977; metacycM:Oxidized-Plastocyanins), Cu*8, charge 2, SMILES [*][*][Cu+2]([*][*])([*][*])[*][*]
EC numbers: 1.97.1.12 (photosystem I)

The same reaction in each source database:
- ModelSEED rxn42904: Oxidized-Plastocyanins [inside] + Reduced-ferredoxins [outside] = hn [inside] + Oxidized-ferredoxins [outside] + Plastocyanin-Reduced [inside]
